# C6a-C8y:O6a+*-*+C8y:C2b+O6a-C8x+O1a; C6a-C8y:O6a+*-*+C8y:C2c+O6a-C8y+O1a
KEGG reaction class RC00535 (atom-type changes at the reaction centre, the different atoms and the matched atoms)

[Substrate-product pairs]
  3,5-Dichlorocatechol / 2,4-Dichloro-cis,cis-muconate
  2,3-Dihydroxybenzoate / 2-Carboxy-cis,cis-muconate
  3-Fluorocatechol / 2-Fluoro-cis,cis-muconate
  Gallate / (1E,3E)-4-Hydroxybuta-1,3-diene-1,2,4-tricarboxylate
  2-Chloro-cis,cis-muconate / 3-Chlorocatechol

[Reactions]
  3,5-Dichlorocatechol + Oxygen <=> 2,4-Dichloro-cis,cis-muconate (R05407)
  2,3-Dihydroxybenzoate + Oxygen <=> 2-Carboxy-cis,cis-muconate (R01506)
  3-Fluorocatechol + Oxygen <=> 2-Fluoro-cis,cis-muconate (R08114)
  Gallate + Oxygen <=> (1E,3E)-4-Hydroxybuta-1,3-diene-1,2,4-tricarboxylate (R03550)
  3-Chlorocatechol + Oxygen <=> 2-Chloro-cis,cis-muconate (R06839)

[Pathways]
  Chlorocyclohexane and chlorobenzene degradation (rn00361)
  Fluorobenzoate degradation (rn00364)
  Microbial metabolism in diverse environments (rn01120)

[Orthologs]
  catechol 1,2-dioxygenase [EC:1.13.11.1] (K03381)
  gallate dioxygenase [EC:1.13.11.57] (K04099)
  protocatechuate 4,5-dioxygenase, alpha chain [EC:1.13.11.8] (K04100)
  protocatechuate 4,5-dioxygenase, beta chain [EC:1.13.11.8] (K04101)
  chlorocatechol 1,2-dioxygenase [EC:1.13.11.-] (K15253)
